Glycerol degradation via glycerol kinase pathway in Limosilactobacillus reuteri (strain DSM 20016) (Lactobacillus reuteri)

Class: Polyol metabolism

Sub-pathway: sn-glycerol 3-phosphate from glycerol
Step 1 of 1: Glycerol kinase, gene glpK (Lreu_1065), UniProt A5VKE8, EC 2.7.1.30
  glycerol + ATP = sn-glycerol 3-phosphate + ADP + H(+) [RHEA:21644]
  Regulation: Activated by phosphorylation and inhibited by fructose 1,6-bisphosphate (FBP).
  Function: Key enzyme in the regulation of glycerol uptake and metabolism. Catalyzes the phosphorylation of glycerol to yield sn-glycerol 3-phosphate.
  Evidence for the pathway: by sequence model
